MNXR175580: myo-inositol:NAD+ oxidoreductase

Reaction: NADH + H(+) + scyllo-inosine = myo-inositol + NAD(+)
Mass and charge balanced.
EC numbers: 1.1.1.18 (inositol 2-dehydrogenase)

The same reaction in each source database:
- ModelSEED rxn20220 (myo-inositol:NAD+ oxidoreductase; MYO-INOSITOL-2-DEHYDROGENASE-RXN.c; inositol 2-dehydrogenase; inositol dehydrogenase; myo-inositol 2-dehydrogenase; myo-inositol dehydrogenase; myo-inositol:NAD+ 2-oxidoreductase): NAD + L-Inositol = NADH + H+ + 1-Keto-D-chiro-inositol
